HGH1 (SGD:S000003419)
Organism: Saccharomyces cerevisiae S288C
Type: Gene Ontology causal activity model

Annotated activities:
- HGH1 has protein-macromolecule adaptor activity; input CPX-2156; input EFT2; part of 'de novo' protein folding (primary input EFT2) [direct assay, mutant phenotype: PMID 30876804]
- HGH1 has protein-macromolecule adaptor activity; input CNS1; input EFT2; part of 'de novo' protein folding (primary input EFT2) [direct assay, mutant phenotype: PMID 30876805]
- HGH1 has translation elongation factor binding; primary input EFT2 [direct assay: PMID 30876804]
Other statements:
- HGH1 (located in cytoplasm) [high throughput direct assay: PMID 14562095]
- HGH1 (located in cytoplasm) [high throughput direct assay: PMID 22842922]
- HGH1 (located in nucleus) [high throughput direct assay: PMID 22842922]